A biosynthetic gene cluster
Organism: Solanum pennellii (NCBI taxon 28526)
Biosynthetic class: terpene
Locus: KC807997.1
Annotation: completeness unknown, quality questionable, entry retired (validation failed).

Genes, in cluster order
AGK82825.1 (746 aa, - strand): alcohol oxidase
pseudo26516__28959 (34 aa, + strand). terpene synthase 21
pseudo<30240_31281 (164 aa, + strand)
AGK82826.1 (303 aa, - strand): cis-prenyl transferase 1
AGK82822.1 (778 aa, + strand): terpene synthase 19. predicted role: biosynthetic; domains Terpene_synth_C, Terpene_synth
AGK82827.1 (323 aa, - strand): cis-prenyl transferase 9
AGK82823.1 (770 aa, + strand): terpene synthase 18. predicted role: biosynthetic; domains Terpene_synth_C, Terpene_synth
AGK82824.1 (506 aa, + strand): cytochrome P450-2. predicted role: biosynthetic, additional; domains p450
pseudo74496_74792 (47 aa, + strand). alcohol acyltransferase 1
pseudo30240_31281. cis-prenyl transferase 2

References: PMID 23757397

This cluster makes monoterpenes-diterpenes (MIBiG BGC0001323).

Compounds
monoterpenes-diterpenes